IL10RA: pathway-derived functional interactions
Reactome functional interaction network. Organism: Homo sapiens.

IL10RA acts on [activation, same complex, shared input] STAT3.
IL10RA acts on [activation] STAT1, STAT5A.
IL10RA acts on [catalysis] IRS1, IRS2, PIK3CB, SHC1, SLA2, SOS1, SOS2.
IL10RA is functionally linked, without direction, to [same complex, shared input] CXCL8, CXCR2, IL10, IL10RB, IL12RB1, IL12RB2, IL15, IL21, IL22, IL2RB, IL6ST, JAK2, TYK2.
IL10RA is functionally linked, without direction, to [same complex] JAK1.